IFI27: innate immunity interactions
Curated in InnateDB. Organism: Homo sapiens.

- IFI27 interacts with IRF9 (physical association; IFI27 dna). chromatin immunoprecipitation assays, epithelial cell, adrenocortical carcinoma cell, PMID 16195385
- IFI27 interacts with STAT1 (physical association; IFI27 dna). chromatin immunoprecipitation assays, epithelial cell, adrenocortical carcinoma cell, PMID 16195385; chromatin immunoprecipitation assay, epithelial cell, breast adenocarcinoma cell line, PMID 23386060
- IFI27 interacts with STAT2 (physical association; IFI27 dna). chromatin immunoprecipitation assays, epithelial cell, adrenocortical carcinoma cell, PMID 16195385